MNXR146152: Sphingosine-1-Phosphate Lyase 1 (Phytosphingosine-1-Phosphate, Cytosol)

Reaction: (4R)-hydroxysphinganine 1-phosphate (MNXM1104415) = phosphoethanolamine (MNXM187) + (2R)-hydroxyhexadecanal (MNXM35167)
Mass and charge balanced.
EC numbers: 4.1.2.27 (sphinganine-1-phosphate aldolase)

The same reaction in each source database:
- BiGG PHSGPL11c (Sphingosine-1-Phosphate Lyase 1 (Phytosphingosine-1-Phosphate, Cytosol)): Ethanolamine phosphate C2H7NO4P + 2-Hydroxyhexadecanal = Phytosphingosine-1-Phosphate
- BiGG PSPHPL (Phytosphingosine phosphate lyase): 2 Hydroxy hexadecanal C16H32O2 + Ethanolamine phosphate C2H7NO4P = Phytosphingosine 1 phosphate C18H39NO6P
- MetaCyc RXN-13729: phytosphingosine (C18) 1-phosphate => (R)-2-hydroxyhexadecanal + O-phosphoethanolamine
- Rhea 55208: (4R)-hydroxysphinganine 1-phosphate = (2R)-hydroxyhexadecanal + phosphoethanolamine
- ModelSEED rxn09581 (phytosphingosine phosphate lyase; PSPHPL): Phytosphingosine 1-phosphate = H+ + Phosphoethanolamine + 2-Hydroxy-hexadecanal
- ModelSEED rxn45556: phytosphingosine-1-P = Phosphoethanolamine + 2-hydroxyhexadecanal
- VMH PHSGPL11c: Phytosphingosine-1-Phosphate => O-phosphonatoethanaminium(1-) + 2-Hydroxyhexadecanal
